Possible Homo sapiens genes, matched automatically to the figure's text: AIP, AHR, KLF4, ARNT, AHRR, CCND1, MMP9, MMP2, JAG1, BAX, CXCR4, SOX4

Caption: AhR ligand-activated pathways/genes exhibit anticancer or pro-cancer activity in breast cancer cells. In the AhR-canonical signaling pathway, AhR interacts with ARNT and binds to XRE to regulate gene expression, including that of some miRNAs and MMPs. In the AhR-non-canonical signaling pathway, AhR binds to certain other transcription factors, such as ERα and NF-κB, to regulate gene expression. AhR, aryl hydrocarbon receptor; AHRR, aryl hydrocarbon receptor repressor; AIP, aryl hydrocarbon receptor-interacting protein; ARNT, AhR nuclear translocator; COX-2, cyclooxygenase-2; CXCR4, C-X-C motif chemokine receptor 4; ERα, estrogen receptor α; Hsp90, heat shock protein 90; JAG1, jagged canonical Notch ligand 1; KLF4, Krüppel-like factor 4; miRNA/miR, microRNA; NC, non-consensus; VEGF, vascular endothelial growth factor; XRE, xenobiotic response elements
Paper: Aryl hydrocarbon receptor: An emerging player in breast cancer pathogenesis and its potential as a drug target (Review). Cong Chen, et al. Mol Med Rep. 2024 Jan;29(1). PMC10704547, F4
Pathway figure: AhR ligand-activated pathways/genes exhibit anticancer or pro-cancer activity in breast cancer cells
